Glycolysis in Arabidopsis thaliana (Mouse-ear cress)

Class: Carbohydrate degradation

Sub-pathway: D-glyceraldehyde 3-phosphate and glycerone phosphate from D-glucose
Step 1 of 4: Hexokinase-like 1 protein, gene At1g47840, UniProt Q9FZG4, EC 2.7.1.1
  a D-hexose + ATP = a D-hexose 6-phosphate + ADP + H(+) [RHEA:22740]
  D-fructose + ATP = D-fructose 6-phosphate + ADP + H(+) [RHEA:16125]
  D-glucose + ATP = D-glucose 6-phosphate + ADP + H(+) [RHEA:17825]
  Function: Fructose and glucose phosphorylating enzyme.
  Evidence for the pathway: by similarity
Step 1 of 4: Hexokinase-4, gene At3g20040, UniProt Q56XE8, EC 2.7.1.1
  a D-hexose + ATP = a D-hexose 6-phosphate + ADP + H(+) [RHEA:22740]
  D-fructose + ATP = D-fructose 6-phosphate + ADP + H(+) [RHEA:16125]
  D-glucose + ATP = D-glucose 6-phosphate + ADP + H(+) [RHEA:17825]
  Location: Mitochondrion outer membrane; Single-pass membrane protein
  Function: Fructose and glucose phosphorylating enzyme (By similarity). May be involved in the phosphorylation of glucose during the export from mitochondrion to cytosol (By similarity).
  Evidence for the pathway: by similarity
Step 1 of 4: Probable hexokinase-like 2 protein, gene At4g37840, UniProt Q9T071, EC 2.7.1.1
  a D-hexose + ATP = a D-hexose 6-phosphate + ADP + H(+) [RHEA:22740]
  D-fructose + ATP = D-fructose 6-phosphate + ADP + H(+) [RHEA:16125]
  D-glucose + ATP = D-glucose 6-phosphate + ADP + H(+) [RHEA:17825]
  Location: Membrane; Single-pass membrane protein
  Function: Fructose and glucose phosphorylating enzyme.
  Evidence for the pathway: by similarity
Step 1 of 4: Hexokinase-1, gene HXK1 (At4g29130), UniProt Q42525, EC 2.7.1.1
  a D-hexose + ATP => a D-hexose 6-phosphate + ADP + H(+) [RHEA:22740] PMID:7610198
  D-fructose + ATP => D-fructose 6-phosphate + ADP + H(+) [RHEA:16125] PMID:7610198
  D-glucose + ATP => D-glucose 6-phosphate + ADP + H(+) [RHEA:17825] PMID:7610198
  Location: Mitochondrion outer membrane; Single-pass membrane protein. Nucleus
  Evidence for the pathway: curator inference (PMID:7610198)
Step 1 of 4: Hexokinase-2, gene HXK2 (At2g19860), UniProt P93834, EC 2.7.1.1
  a D-hexose + ATP = a D-hexose 6-phosphate + ADP + H(+) [RHEA:22740] PMID:9014361
  D-fructose + ATP = D-fructose 6-phosphate + ADP + H(+) [RHEA:16125] PMID:9014361
  D-glucose + ATP = D-glucose 6-phosphate + ADP + H(+) [RHEA:17825] PMID:9014361
  Location: Mitochondrion outer membrane; Single-pass membrane protein
  Evidence for the pathway: curator inference (PMID:9014361)
Step 1 of 4: Hexokinase-3, gene HXK3 (At1g50460), UniProt Q9LPS1, EC 2.7.1.1
  a D-hexose + ATP = a D-hexose 6-phosphate + ADP + H(+) [RHEA:22740]
  D-fructose + ATP = D-fructose 6-phosphate + ADP + H(+) [RHEA:16125]
  D-glucose + ATP = D-glucose 6-phosphate + ADP + H(+) [RHEA:17825]
  Location: Mitochondrion outer membrane; Single-pass membrane protein
  Function: Fructose and glucose phosphorylating enzyme (By similarity). May be involved in the phosphorylation of glucose during the export from mitochondrion to cytosol (By similarity). Plays a role in plant growth and development, perhaps by mediating cross-talk between glucose and hormone response pathways (PubMed:19706780). Involved in root hair cell development by mediating certain aspects of cross talk between glucose and ethylene response pathways (PubMed:22366209).
  Evidence for the pathway: by similarity
Step 2 of 4: Glucose-6-phosphate isomerase 1, chloroplastic, gene PGI1 (At4g24620), UniProt Q8H103, EC 5.3.1.9
  alpha-D-glucose 6-phosphate = beta-D-fructose 6-phosphate [RHEA:11816]
  Regulation: Inhibited by glycerol-3-P (G3P).
  Location: Plastid, chloroplast stroma
  Function: Promotes the synthesis of starch in leaves.
Step 2 of 4: Glucose-6-phosphate isomerase, cytosolic, gene PGIC (At5g42740), UniProt P34795, EC 5.3.1.9
  alpha-D-glucose 6-phosphate = beta-D-fructose 6-phosphate [RHEA:11816]
  Regulation: Inhibited by glycerol-3-P (G3P).
  Location: Cytoplasm
Step 3 of 4: ATP-dependent 6-phosphofructokinase 1, gene PFK1 (At4g29220), UniProt Q9M0F9, EC 2.7.1.11
  beta-D-fructose 6-phosphate + ATP = beta-D-fructose 1,6-bisphosphate + ADP + H(+) [RHEA:16109] PMID:17485088
  Cofactors: Mg(2+)
  Regulation: Allosterically activated by AMP.
  Location: Cytoplasm
  Function: Catalyzes the phosphorylation of D-fructose 6-phosphate to fructose 1,6-bisphosphate by ATP, the first committing step of glycolysis.
  Evidence for the pathway: by sequence model
Step 3 of 4: ATP-dependent 6-phosphofructokinase 2, gene PFK2 (At5g47810), UniProt Q9FIK0, EC 2.7.1.11
  beta-D-fructose 6-phosphate + ATP = beta-D-fructose 1,6-bisphosphate + ADP + H(+) [RHEA:16109] PMID:17485088
  Cofactors: Mg(2+)
  Regulation: Allosterically activated by AMP.
  Location: Cytoplasm
  Function: Catalyzes the phosphorylation of D-fructose 6-phosphate to fructose 1,6-bisphosphate by ATP, the first committing step of glycolysis.
  Evidence for the pathway: by sequence model
Step 3 of 4: ATP-dependent 6-phosphofructokinase 3, gene PFK3 (At4g26270), UniProt Q94AA4, EC 2.7.1.11
  beta-D-fructose 6-phosphate + ATP = beta-D-fructose 1,6-bisphosphate + ADP + H(+) [RHEA:16109] PMID:17485088
  Cofactors: Mg(2+)
  Regulation: Allosterically activated by AMP.
  Location: Cytoplasm
  Evidence for the pathway: by sequence model
Step 3 of 4: ATP-dependent 6-phosphofructokinase 4, chloroplastic, gene PFK4 (At5g61580), UniProt Q9FKG3, EC 2.7.1.11
  beta-D-fructose 6-phosphate + ATP = beta-D-fructose 1,6-bisphosphate + ADP + H(+) [RHEA:16109] PMID:17485088
  Cofactors: Mg(2+)
  Regulation: Allosterically activated by AMP.
  Location: Plastid, chloroplast
  Evidence for the pathway: by sequence model
Step 3 of 4: ATP-dependent 6-phosphofructokinase 5, chloroplastic, gene PFK5 (At2g22480), UniProt Q8VYN6, EC 2.7.1.11
  beta-D-fructose 6-phosphate + ATP = beta-D-fructose 1,6-bisphosphate + ADP + H(+) [RHEA:16109] PMID:17485088
  Cofactors: Mg(2+)
  Regulation: Allosterically activated by AMP.
  Location: Plastid, chloroplast
  Function: Catalyzes the phosphorylation of D-fructose 6-phosphate to fructose 1,6-bisphosphate by ATP, the first committing step of glycolysis.
  Evidence for the pathway: by sequence model
Step 3 of 4: ATP-dependent 6-phosphofructokinase 6, gene PFK6 (At4g32840), UniProt Q9M076, EC 2.7.1.11
  beta-D-fructose 6-phosphate + ATP = beta-D-fructose 1,6-bisphosphate + ADP + H(+) [RHEA:16109] PMID:17485088
  Cofactors: Mg(2+)
  Regulation: Allosterically activated by AMP.
  Location: Cytoplasm
  Function: Catalyzes the phosphorylation of D-fructose 6-phosphate to fructose 1,6-bisphosphate by ATP, the first committing step of glycolysis.
  Evidence for the pathway: by sequence model
Step 3 of 4: ATP-dependent 6-phosphofructokinase 7, gene PFK7 (At5g56630), UniProt Q9C5J7, EC 2.7.1.11
  beta-D-fructose 6-phosphate + ATP = beta-D-fructose 1,6-bisphosphate + ADP + H(+) [RHEA:16109] PMID:17485088
  Cofactors: Mg(2+)
  Regulation: Allosterically activated by AMP.
  Location: Cytoplasm
  Function: Catalyzes the phosphorylation of D-fructose 6-phosphate to fructose 1,6-bisphosphate by ATP, the first committing step of glycolysis.
  Evidence for the pathway: by sequence model
Step 3 of 4: Pyrophosphate--fructose 6-phosphate 1-phosphotransferase subunit alpha 1, gene PFP-ALPHA1 (At1g20950), UniProt Q9SYP2
  Regulation: Allosterically activated by fructose 2,6-bisphosphate.
  Location: Cytoplasm
  Function: Regulatory subunit of pyrophosphate--fructose 6-phosphate 1-phosphotransferase.
  Evidence for the pathway: by sequence model
Step 3 of 4: Pyrophosphate--fructose 6-phosphate 1-phosphotransferase subunit alpha 2, gene PFP-ALPHA2 (At1g76550), UniProt Q9C9K3
  Regulation: Allosterically activated by fructose 2,6-bisphosphate.
  Location: Cytoplasm
  Function: Regulatory subunit of pyrophosphate--fructose 6-phosphate 1-phosphotransferase.
  Evidence for the pathway: by sequence model
Step 3 of 4: Pyrophosphate--fructose 6-phosphate 1-phosphotransferase subunit beta 1, gene PFP-BETA1 (At1g12000), UniProt Q8W4M5, EC 2.7.1.90
  beta-D-fructose 6-phosphate + diphosphate = beta-D-fructose 1,6-bisphosphate + phosphate + H(+) [RHEA:13613]
  Cofactors: Mg(2+)
  Regulation: Allosterically activated by fructose 2,6-bisphosphate.
  Location: Cytoplasm
  Evidence for the pathway: by sequence model
Step 3 of 4: Pyrophosphate--fructose 6-phosphate 1-phosphotransferase subunit beta 2, gene PFP-BETA2 (At4g04040), UniProt F4JGR5, EC 2.7.1.90
  beta-D-fructose 6-phosphate + diphosphate = beta-D-fructose 1,6-bisphosphate + phosphate + H(+) [RHEA:13613]
  Cofactors: Mg(2+)
  Regulation: Allosterically activated by fructose 2,6-bisphosphate.
  Location: Cytoplasm
  Evidence for the pathway: by sequence model
Step 4 of 4: Fructose-bisphosphate aldolase 1, chloroplastic, gene FBA1 (At2g21330), UniProt Q9SJU4, EC 4.1.2.13
  beta-D-fructose 1,6-bisphosphate = D-glyceraldehyde 3-phosphate + dihydroxyacetone phosphate [RHEA:14729]
  Location: Plastid, chloroplast, plastoglobule. Plastid, chloroplast stroma
  Evidence for the pathway: curator inference
Step 4 of 4: Fructose-bisphosphate aldolase 2, chloroplastic, gene FBA2 (At4g38970), UniProt Q944G9, EC 4.1.2.13
  beta-D-fructose 1,6-bisphosphate = D-glyceraldehyde 3-phosphate + dihydroxyacetone phosphate [RHEA:14729]
  Location: Plastid, chloroplast, plastoglobule. Plastid, chloroplast stroma
  Evidence for the pathway: curator inference
Step 4 of 4: Fructose-bisphosphate aldolase 3, chloroplastic, gene FBA3 (At2g01140), UniProt Q9ZU52, EC 4.1.2.13
  beta-D-fructose 1,6-bisphosphate = D-glyceraldehyde 3-phosphate + dihydroxyacetone phosphate [RHEA:14729]
  Location: Plastid, chloroplast, plastoglobule
  Function: Plays a key role in glycolysis and gluconeogenesis.
  Evidence for the pathway: curator inference
Step 4 of 4: Fructose-bisphosphate aldolase 4, cytosolic, gene FBA4 (At5g03690), UniProt F4KGQ0, EC 4.1.2.13
  beta-D-fructose 1,6-bisphosphate = D-glyceraldehyde 3-phosphate + dihydroxyacetone phosphate [RHEA:14729]
  Location: Cytoplasm, cytosol
  Evidence for the pathway: curator inference
Step 4 of 4: Fructose-bisphosphate aldolase 5, cytosolic, gene FBA5 (At4g26530), UniProt O65581, EC 4.1.2.13
  beta-D-fructose 1,6-bisphosphate = D-glyceraldehyde 3-phosphate + dihydroxyacetone phosphate [RHEA:14729]
  Location: Cytoplasm, cytosol
  Evidence for the pathway: curator inference
Step 4 of 4: Fructose-bisphosphate aldolase 6, cytosolic, gene FBA6 (At2g36460), UniProt Q9SJQ9, EC 4.1.2.13
  beta-D-fructose 1,6-bisphosphate = D-glyceraldehyde 3-phosphate + dihydroxyacetone phosphate [RHEA:14729] PMID:21782461
  Regulation: Total and irreversible inhibition by S-nitrosoglutathione (GSNO) (PubMed:21782461). Partial and reversible inhibition by oxidized glutathione (GSSG) (PubMed:21782461).
  Location: Cytoplasm, cytosol. Nucleus. Mitochondrion
  Evidence for the pathway: curator inference
Step 4 of 4: Fructose-bisphosphate aldolase 7, cytosolic, gene FBA7 (At4g26520), UniProt P22197, EC 4.1.2.13
  beta-D-fructose 1,6-bisphosphate = D-glyceraldehyde 3-phosphate + dihydroxyacetone phosphate [RHEA:14729]
  Location: Cytoplasm, cytosol
  Function: Plays a key role in glycolysis and gluconeogenesis.
  Evidence for the pathway: curator inference
Step 4 of 4: Fructose-bisphosphate aldolase 8, cytosolic, gene FBA8 (At3g52930), UniProt Q9LF98, EC 4.1.2.13
  beta-D-fructose 1,6-bisphosphate = D-glyceraldehyde 3-phosphate + dihydroxyacetone phosphate [RHEA:14729]
  Location: Cytoplasm, cytosol. Mitochondrion outer membrane
  Function: Fructose-bisphosphate aldolase that plays a key role in glycolysis and gluconeogenesis.
  Evidence for the pathway: curator inference

Sub-pathway: D-glyceraldehyde 3-phosphate from glycerone phosphate
Step 1 of 1: Triosephosphate isomerase, cytosolic, gene CTIMC (At3g55440), UniProt P48491, EC 5.3.1.1
  D-glyceraldehyde 3-phosphate = dihydroxyacetone phosphate [RHEA:18585]
  Location: Cytoplasm. Mitochondrion

Sub-pathway: pyruvate from D-glyceraldehyde 3-phosphate
Step 1 of 5: Glyceraldehyde-3-phosphate dehydrogenase GAPC1, cytosolic, gene GAPC1 (At3g04120), UniProt P25858, EC 1.2.1.12
  D-glyceraldehyde 3-phosphate + phosphate + NAD(+) = (2R)-3-phospho-glyceroyl phosphate + NADH + H(+) [RHEA:10300] PMID:18298409
  Regulation: Inhibition by oxidized glutathione (GSSG), S-nitrosoglutathione (GSNO), hydrogen peroxide and sodium nitroprusside (SNP).
  Location: Cytoplasm. Nucleus
  Function: Key enzyme in glycolysis that catalyzes the first step of the pathway by converting D-glyceraldehyde 3-phosphate (G3P) into 3-phospho-D-glyceroyl phosphate. Essential for the maintenance of cellular ATP levels and carbohydrate metabolism. Required for full fertility (PubMed:18820081). Involved in response to oxidative stress by mediating plant responses to abscisic acid (ABA) and water deficits through the activation of PLDDELTA and production of phosphatidic acid (PA), a multifunctional stress signaling lipid in plants (PubMed:22589465). Associates with FBA6 to the outer mitochondrial membrane, in a redox-dependent manner, leading to binding and bundling of actin. Actin binding and bundling occurs under oxidizing conditions and is reversible under reducing conditions. May be part of a redox-dependent retrograde signal transduction network for adaptation upon oxidative stress (PubMed:23316205). Binds DNA in vitro. Together with DNA polymerase II subunit B3-1 (DPB3-1) and GAPC2, enhances heat tolerance and promotes the expression of heat-inducible genes (PubMed:32651385).
  Evidence for the pathway: experimental (PMID:18298409)
Step 1 of 5: Glyceraldehyde-3-phosphate dehydrogenase GAPC2, cytosolic, gene GAPC2 (At1g13440), UniProt Q9FX54, EC 1.2.1.12
  D-glyceraldehyde 3-phosphate + phosphate + NAD(+) = (2R)-3-phospho-glyceroyl phosphate + NADH + H(+) [RHEA:10300] PMID:18298409
  Regulation: Inhibition by oxidized glutathione (GSSG), S-nitrosoglutathione (GSNO) and hydrogen peroxide.
  Location: Cytoplasm. Nucleus
  Evidence for the pathway: experimental (PMID:18298409)
Step 2 of 5: Phosphoglycerate kinase 3, cytosolic, gene PGK3 (At1g79550), UniProt Q9SAJ4, EC 2.7.2.3
  (2R)-3-phosphoglycerate + ATP = (2R)-3-phospho-glyceroyl phosphate + ADP [RHEA:14801]
  Cofactors: Mg(2+)
  Location: Cytoplasm
  Evidence for the pathway: curator inference
Step 3 of 5: 2,3-bisphosphoglycerate-independent phosphoglycerate mutase 1, gene PGM1 (At1g09780), UniProt O04499, EC 5.4.2.12
  (2R)-2-phosphoglycerate = (2R)-3-phosphoglycerate [RHEA:15901] PMID:21813794
  Cofactors: Mn(2+)
  Location: Cytoplasm
  Evidence for the pathway: by similarity
Step 3 of 5: Probable 2,3-bisphosphoglycerate-independent phosphoglycerate mutase 2, gene PGM2 (At3g08590), UniProt Q9M9K1, EC 5.4.2.12
  (2R)-2-phosphoglycerate = (2R)-3-phosphoglycerate [RHEA:15901] PMID:21813794
  Cofactors: Mn(2+)
  Location: Cytoplasm
  Evidence for the pathway: by similarity
Step 3 of 5: 2,3-bisphosphoglycerate-dependent phosphoglycerate mutase 1, gene gpmA1 (At1g22170), UniProt Q9LM13, EC 5.4.2.11
  (2R)-2-phosphoglycerate = (2R)-3-phosphoglycerate [RHEA:15901]
  Location: Plastid, chloroplast
  Function: Catalyzes the interconversion of 2-phosphoglycerate and 3-phosphoglycerate.
  Evidence for the pathway: by sequence model
Step 3 of 5: 2,3-bisphosphoglycerate-dependent phosphoglycerate mutase 2, gene gpmA2 (At1g78050), UniProt F4I8M8, EC 5.4.2.11
  (2R)-2-phosphoglycerate = (2R)-3-phosphoglycerate [RHEA:15901]
  Location: Plastid, chloroplast
  Evidence for the pathway: by sequence model
Step 4 of 5: Enolase 1, chloroplastic, gene ENO1 (At1g74030), UniProt Q9C9C4, EC 4.2.1.11
  (2R)-2-phosphoglycerate = phosphoenolpyruvate + H2O [RHEA:10164] PMID:19223001
  Cofactors: Mg(2+)
  Location: Plastid, chloroplast
Step 4 of 5: Bifunctional enolase 2/transcriptional activator, gene ENO2 (At2g36530), UniProt P25696, EC 4.2.1.11
  (2R)-2-phosphoglycerate => phosphoenolpyruvate + H2O [RHEA:10164] PMID:12032082
  Cofactors: Mg(2+)
  Location: Cytoplasm, cytosol. Nucleus. Mitochondrion outer membrane
  Evidence for the pathway: experimental (PMID:12032082)
Step 4 of 5: Cytosolic enolase 3, gene ENO3 (At2g29560), UniProt Q9ZW34, EC 4.2.1.11
  (2R)-2-phosphoglycerate = phosphoenolpyruvate + H2O [RHEA:10164]
  Cofactors: Mg(2+)
  Location: Cytoplasm. Nucleus
Step 5 of 5: Probable pyruvate kinase, cytosolic isozyme, gene At4g26390, UniProt O65595, EC 2.7.1.40
  pyruvate + ATP = phosphoenolpyruvate + ADP + H(+) [RHEA:18157]
  Cofactors: Mg(2+), K(+)
  Location: Cytoplasm, cytosol
Step 5 of 5: Plastidial pyruvate kinase 1, chloroplastic, gene PKP1 (At3g22960), UniProt Q9LIK0, EC 2.7.1.40
  pyruvate + ATP = phosphoenolpyruvate + ADP + H(+) [RHEA:18157]
  Cofactors: Mg(2+), K(+)
  Location: Plastid, chloroplast stroma
  Function: Required for plastidial pyruvate kinase activity. Involved in seed oil accumulation, embryo development and seed storage compounds mobilization upon germination.
Step 5 of 5: Plastidial pyruvate kinase 2, gene PKP2 (At5g52920), UniProt Q9FLW9, EC 2.7.1.40
  pyruvate + ATP = phosphoenolpyruvate + ADP + H(+) [RHEA:18157]
  Cofactors: Mg(2+), K(+)
  Location: Plastid, chloroplast stroma. Mitochondrion
Step 5 of 5: Plastidial pyruvate kinase 3, chloroplastic, gene PKP3 (At1g32440), UniProt Q93Z53, EC 2.7.1.40
  pyruvate + ATP = phosphoenolpyruvate + ADP + H(+) [RHEA:18157]
  Cofactors: Mg(2+), K(+)
  Location: Plastid, chloroplast stroma
Step 5 of 5: Plastidial pyruvate kinase 4, chloroplastic, gene PKP4 (At3g49160), UniProt Q9M3B6, EC 2.7.1.40
  pyruvate + ATP = phosphoenolpyruvate + ADP + H(+) [RHEA:18157]
  Cofactors: Mg(2+), K(+)
  Location: Plastid, chloroplast stroma
